CXCR3-mediated signaling events
Signed pathway graph from NCI-PID. Organism: Homo sapiens.

GTP activates or gives rise to (+) GDP; RAS family/GTP
CCL11/CXCR3 is a complex of GTP, CXCR3/GNAI2/GDP/G beta/gamma, CXCL10, CCL11
CCL11/CXCR3 inhibits (-) Ca2+
CXCL13/CXCR3 is a complex of GTP, CXCR3/GNAI2/GDP/G beta/gamma, CXCL10, CXCL13
CXCL13/CXCR3 inhibits (-) Ca2+
CXCL13/CXCR3 promotes (+) chemotaxis (process)
T-Lymphocyte activates or gives rise to (+) CXCL11/CXCR3; Ca2+
T-Lymphocyte promotes (+) cell adhesion (process); chemotaxis (process)
CXCL11/CXCR3 is a complex of GTP, CXCR3/GNAI2/GDP/G beta/gamma, CXCL11
CXCL9/CXCR3 is a complex of GTP, CXCR3/GNAI2/GDP/G beta/gamma, CXCL9
CXCL9/CXCR3 promotes (+) cell adhesion (process)
CXCL11/CXCR3-alt is a complex of GTP, CXCR3-alt/GNAI2/GDP/G beta/gamma, CXCL11
GNAI2/GTP is a complex of CXCL9, CXCL13, CXCL10, CCL11, CXCR3-alt/GNAI2/GDP/G beta/gamma, GTP, CXCR3/GNAI2/GDP/G beta/gamma, CXCL11
GNAI2/GTP promotes (+) chemotaxis (process)
GNB1/GNG2 is a complex of CXCL9, CXCL13, CXCL10, CCL11, Gi family/GNB1/GNG2/GDP, CXCR3-alt/GNAI2/GDP/G beta/gamma, GTP, CXCR3/GNAI2/GDP/G beta/gamma, CXCL11
GNB1/GNG2 activates or gives rise to (+) p38alpha-beta-active; PI3K Class IA family; SRC
GNB1/GNG2 promotes (+) cell adhesion (process); actin polymerization or depolymerization (process)
SRC activates or gives rise to (+) RAS family/GTP
PI3K Class IA family activates or gives rise to (+) PI-3-4-5-P3
CXCL4/CXCR3 activates or gives rise to (+) Ca2+
Gi family/GTP is a complex of CXCL4/CXCR3, T-Lymphocyte, GTP, Gi family/GNB1/GNG2/GDP
Gi family/GTP promotes (+) chemotaxis (process)
CXCL9-11/CXCR3 activates or gives rise to (+) Ca2+
CXCL9-11/CXCR3 promotes (+) regulation of stress fiber formation (process)
CXCL4/CXCR3-B is a complex of PF4, CXCR3-B, CXCL9-11
CXCL4/CXCR3-B activates or gives rise to (+) MKK3-MKK6-active
CXCL4/CXCR3-B promotes (+) cAMP biosynthetic process (process)
CXCL4/CXCR3-B suppresses (-) cell proliferation (process)
RAS family/GDP activates or gives rise to (+) GDP; RAS family/GTP
RAS family/GTP activates or gives rise to (+) RAF1
RAF1 activates or gives rise to (+) MEK1-2-active
GDP is released or formed from CXCL9, CXCL13, CXCL10, CCL11, Gi family/GNB1/GNG2/GDP, CXCR3-alt/GNAI2/GDP/G beta/gamma, GTP, CXCR3/GNAI2/GDP/G beta/gamma, CXCL11
ARRB1 activates or gives rise to (+) CXCL10/CXCR3
DNM1 activates or gives rise to (+) CXCL10/CXCR3
ERK1-2 activates or gives rise to (+) ERK1-2-active
CXCL9-11/CXCR3-B is a complex of Endothelial Cell, PF4, CXCR3-B, CXCL9-11
CXCL9-11/CXCR3-B activates or gives rise to (+) MKK3-MKK6-active
CXCL9-11/CXCR3-B promotes (+) cAMP biosynthetic process (process)
CXCL9-11/CXCR3-B suppresses (-) cell proliferation (process)
GNAI3/GDP suppresses (-) chemotaxis (process)
MEK1-2 activates or gives rise to (+) MEK1-2-active
MEK1-2-active activates or gives rise to (+) ERK1-2-active
ERK1-2-active promotes (+) cell proliferation (process)
MKK3-MKK6 activates or gives rise to (+) MKK3-MKK6-active
MKK3-MKK6-active activates or gives rise to (+) p38alpha-beta-active
Myofibroblast promotes (+) regulation of stress fiber formation (process)
PDPK1 activates or gives rise to (+) AKT1
PI-4-5-P2 activates or gives rise to (+) PI-3-4-5-P3
PI-3-4-5-P3 activates or gives rise to (+) AKT1
alphaL/beta2 Integrin promotes (+) cell adhesion (process)
clathrin coat assembly activates or gives rise to (+) CXCL10/CXCR3
CXCL10/CXCR3 is a complex of CXCL13, GTP, CXCR3/GNAI2/GDP/G beta/gamma, CXCL10, CCL11
CXCL10/CXCR3 activates or gives rise to (+) Ca2+
CXCL10/CXCR3 promotes (+) cell adhesion (process)
mTORC2 activates or gives rise to (+) AKT1
p38alpha-beta activates or gives rise to (+) p38alpha-beta-active
p38alpha-beta-active promotes (+) chemotaxis (process)
p38alpha-beta-active suppresses (-) cell proliferation (process)

Genes (17): AKT1, ARRB1, CCL11, CXCL10, CXCL11, CXCL13, CXCL9, CXCR3, DNM1, GNAI2, GNAI3, GNB1, GNG2, PDPK1, PF4, RAF1, SRC